Caption: Human epidermal growth factor receptor (HER) 2 signaling pathways involved in tumorigenesis and cardiac survival. (A) In breast cancer cells, HER dimer formation results in cross-phosphorylation of the dimer tyrosine kinase domain and leads to the initiation of mitogenic cell signaling pathways, including activation of the mitogen-activated protein kinase (MAPK) and phosphoinositide 3-kinase (PI3K)/Akt pathways []. While the HER2 to HER3 heterodimer is considered the most potent HER dimer with respect to strength of interaction, ligand-induced tyrosine phosphorylation, and downstream signaling, other dimer pairs do show weak mitogenic activity []. Blocking HER2 signaling with trastuzumab [] or HER2 dimerization with pertuzumab [] prevents activation of the signaling pathways that mediate cell proliferation and survival. (B) In cardiac myocytes, activation of cardiac stress pathways results in release of neuregulin that stimulates the formation of HER2:HER4 and HER4:HER4 dimers. These activate downstream signaling pathways, resulting in the promotion of cardiomyocyte growth and cardiac repair mechanisms [–]. However, under conditions of HER2 inhibition, the homeostatic cardioprotection afforded by the activation of these downstream pathways may be attenuated, resulting in vulnerability to cardiac stress. (C) Anthracycline exposure exerts direct cytotoxicity against cardiac myocytes, resulting in the cardiotoxic effects of these agents. Activation of the stress pathway described in panel B may afford some protection from the cytotoxic effects of anthracycline exposure. However, it is possible that HER2 inhibition in the presence of anthracycline stress may further attenuate the innate cardioprotective mechanisms by preventing the induction of HER2:HER4-mediated stimulation of cardiomyocyte growth and cardiac repair mechanisms, thus limiting the capacity for cardiac repair. Therefore, inhibition of HER2 dimerization in association with anthracycline therapy can exacerbate anthracycline-induced cardiac damage [, ].
Paper: Pooled analysis of cardiac safety in patients with cancer treated with pertuzumab. D. Lenihan, et al. Ann Oncol. 2012 Mar;23(3):791-800. PMC3331733, Figure 1
Pathway figure: Human epidermal growth factor receptor (HER) 2 signaling pathways involved in tumorigenesis and cardiac survival
